Increased, locomotion
Key event 622, AOP-Wiki

Level of organisation: Individual
Component: process locomotion (GO:0040011), action increased
Upstream events: Increased, muscular waves in foot
Downstream events: Increase, predation; Depletion, energy reserves

Part of:
- 5-hydroxytryptamine transporter (5-HTT; SERT) inhibition leading to population decline (AOP 97, as key event)